Biosynthesis of type II polyketide products

143 reactions in ModelSEED biochemistry, ordered through shared intermediates.

1. FMNH2:NAD+ oxidoreductase (rxn03974): NAD + FMNH2 <=> NADH + FMN + H+. EC 1.5.1.-, 1.5.1.29, 1.5.1.39, 1.5.1.41, 1.5.1.42
2. R06650 (rxn04485): Tetrangomycin => H2O + Tetrangulol
3. R06653 (rxn04488): Tetrangulol => 19-Hydroxytetrangulol
4. R06651 (rxn04486): 8-O-Methyltetrangulol => Tetrangulol
5. R06652 (rxn04487): 8-O-Methyltetrangulol => 19-Hydroxy-8-O-methyltetrangulol
6. R06654 (rxn04489): 19-Hydroxy-8-O-methyltetrangulol => 19-Hydroxytetrangulol
7. R06656 (rxn04491): Tetrangomycin => Rabelomycin
8. R06659 (rxn04494): Urdamycinone B + dTDP-beta-L-rhodinose <=> H+ + dTDP + 100-1. dG'0 -4.0 +/- 0.7 kcal/mol (eQuilibrator)
9. dTDP-D-olivose:compound-100-1 O-beta-D-olivosyltransferase (rxn14030): dTDP-D-olivose + 100-1 <=> H+ + dTDP + Urdamycin B. EC 2.4.1.-; dG'0 -4.0 +/- 0.7 kcal/mol (eQuilibrator)
10. R06667 (rxn04502): 100-2 + dTDP-beta-L-rhodinose <=> H+ + dTDP + Urdamycin G. dG'0 -4.0 +/- 0.7 kcal/mol (eQuilibrator)
11. dTDP-D-olivose:urdamycin-G D-olivosyltransferase (rxn14253): dTDP-D-olivose + Urdamycin G <=> H+ + dTDP + Urdamycin A. EC 2.4.1.-; dG'0 -4.0 +/- 0.7 kcal/mol (eQuilibrator)
12. dTDP-beta-L-daunosamine:epsilon-rhodomycinone beta-L-daunosaminyltransferase (rxn04516): epsilon-Rhodomycinone + dTDP-beta-L-daunosamine <=> H+ + dTDP + Rhodomycin D. EC 2.4.1.-; dG'0 -4.7 +/- 0.7 kcal/mol (eQuilibrator)
13. R06685 (rxn04517): Rhodomycin D <=> D 788-1
14. R06686 (rxn04518): H+ + D 788-1 => CO2 + 13-Deoxycarminomycin
15. S-adenosyl-L-methionine:13-deoxycarminomycin O-methyltransferase (rxn04519): 13-Deoxycarminomycin <=> Feudomycin A. EC 2.1.1.-
16. R06688 (rxn04520): Feudomycin A => 13-Dihydrodaunorubicin
17. R06689 (rxn04521): 13-Dihydrodaunorubicin => 2 H+ + Daunomycin. dG'0 -7.1 +/- 0.5 kcal/mol (eQuilibrator)
18. R06690 (rxn04522): Daunomycin => Adriamycin
19. R06661 (rxn04496): Urdamycinone B => 104-2
20. R06662 (rxn15634): dTDP-D-olivose + 104-2 + dTDP-beta-L-rhodinose <=> 2 H+ + 2 dTDP + 124-1
21. dTDP-D-oliose:premithramycin-A1 D-oliosyltransferase (rxn04549): Premithramycin A1 + dTDP-beta-D-oliose <=> H+ + dTDP + Premithramycin A2'. EC 2.4.1.-; dG'0 -4.0 +/- 0.7 kcal/mol (eQuilibrator)
22. R06718 (rxn04550): Premithramycin A2' + dTDP-beta-D-mycarose <=> H+ + dTDP + Premithramycin A3. EC 2.4.1.-; dG'0 -4.0 +/- 0.7 kcal/mol (eQuilibrator)
23. S-adenosyl-L-methionine:premithramycin-A3' C-methyltransferase (rxn39764): S-Adenosyl-L-methionine + Premithramycin A3 <=> S-Adenosyl-homocysteine + H+ + Premithramycin A3
24. dTDP-D-olivose:premithramycin-A3 D-olivosyltransferase (rxn16192): dTDP-D-olivose + Premithramycin A3 => H+ + dTDP + 3A-Deolivosylpremithramycin B. EC 2.4.1.-; dG'0 -21.0 +/- 0.7 kcal/mol (eQuilibrator)
25. dTDP-D-olivose:3A-deolivosylpremithramycin-B D-olivosyltransferase (rxn16193): dTDP-D-olivose + 3A-Deolivosylpremithramycin B <=> H+ + dTDP + Premithramycin B. EC 2.4.1.-; dG'0 -4.0 +/- 0.7 kcal/mol (eQuilibrator)
26. premithramycin-B,NADPH:oxygen oxidoreductase (rxn16194): NADPH + O2 + 2 H+ + Premithramycin B => NADP + CO2 + Mithramycin DK. EC 1.14.13.-
27. R06665 (rxn04500): Urdamycinone F => H2O + Aquayamycin
28. R06666 (rxn04501): Aquayamycin + dTDP-beta-L-rhodinose <=> H+ + dTDP + 100-2
29. dTDP-L-rhodosamine:aklavinone L-rhodosaminyltransferase (rxn16172): Aklavinone + dTDP-L-rhodosamine <=> H+ + dTDP + Aclacinomycin T. EC 2.4.1.-, 2.4.1.326; dG'0 -4.8 +/- 0.7 kcal/mol (eQuilibrator)
30. dTDP-L-2-deoxyfucose:aclacinomycin-T L-2-deoxyfucosyltransferase (rxn16173): Aclacinomycin T + dTDP-L-2-deoxyfucose <=> H+ + dTDP + Aclacinomycin S. EC 2.4.1.-, 2.4.1.327; dG'0 -4.0 +/- 0.7 kcal/mol (eQuilibrator)
31. R06670 (rxn04505): Phenanthroviridone aglycon <=> Jadomycin B. EC 2.4.1.-
32. R06671 (rxn04506): Kinobscurinone => Dehydrorabelomycin
33. R06672 (rxn04507): Kinobscurinone <=> Stealthin C
34. R06673 (rxn04508): Stealthin C <=> Prekinamycin
35. R06674 (rxn04509): Prekinamycin => Kinamycin D
36. R06698 (rxn04530): H+ + Medermycin => Dihydrokalafungin
37. R09312 (rxn16161): NADH + H+ + Dihydrokalafungin <=> NAD + Dihydrokalafungin dihydroquinone form
38. dihydrokalafungin-dihydroquinone,FMNH2:oxygen oxidoreductase (hydroxylating) (rxn16162): O2 + FMNH2 + Dihydrokalafungin dihydroquinone form => H2O + FMN + DHK-OH. EC 1.14.14.-
39. S-adenosyl-L-methionine:4-demethylpremithramycinone O-methyltransferase (rxn04547): S-Adenosyl-L-methionine + 4-Demethylpremithramycinone <=> S-Adenosyl-homocysteine + H+ + Premithramycinone. EC 2.1.1.-
40. dTDP-D-olivose:premithramycinone D-olivosyltransferase (rxn13989): dTDP-D-olivose + Premithramycinone <=> H+ + dTDP + Premithramycin A1. EC 2.4.1.-
41. S-adenosyl-L-methionine:premithramycin-A3' C-methyltransferase (rxn04551): S-Adenosyl-L-methionine => S-Adenosyl-homocysteine + H+. EC 2.1.1.-
42. R06707 (rxn07145): Decarboxytetracenomycin F1 => Tetracenomycin F1
43. R06700 (rxn04532): Tetracenomycin F1 <=> Tetracenomycin D3
44. R06701 (rxn04533): Tetracenomycin D3 <=> Tetracenomycin B3
45. R06702 (rxn04534): Tetracenomycin B3 <=> Tetracenomycin E
46. S-adenosyl-L-methionine:tetracenomycin-E O-methyltransferase (rxn04535): Tetracenomycin E <=> Tetracenomycin A2. EC 2.1.1.-
47. R06704 (rxn04536): Tetracenomycin A2 => Tetracenomycin C. EC 1.-.-.-
48. R06710 (rxn07146): Tetracenomycin D1 => Tetracenomycin D3
49. R06709 (rxn04541): Tetracenomycin D3 <=> Tetracenomycin D3 methylester
50. R06711 (rxn07147): Tetracenomycin B1 => Tetracenomycin B3
51. R06712 (rxn04544): Tetracenomycin B3 => 8-Demethyltetracenomycin C
52. R09356 (rxn16197): 8-Demethyltetracenomycin C => Elloramycin A
53. R06664 (rxn15635): dTDP-D-olivose + Urdamycinone F + 2 dTDP-beta-L-rhodinose <=> 3 H+ + 3 dTDP + Urdamycin F
54. R09188 (rxn16050): Nonaketamide monocyclic intermediate <=> Nonaketamide tricyclic intermediate
55. R09196 (rxn16058): Nonaketamide tricyclic intermediate <=> Pretetramid
56. S-adenosyl-L-methionine:pretetramid C-methyltransferase (rxn16051): S-Adenosyl-L-methionine + Pretetramid <=> S-Adenosyl-homocysteine + H+ + 6-Methylpretetramide. EC 2.1.1.-, 2.1.1.M31
57. 6-methylpretetramide,NADPH:oxygen oxidoreductase (4-hydroxylating) (rxn14053): NADPH + O2 + H+ + 6-Methylpretetramide => H2O + NADP + 4-Hydroxy-6-methylpretetramide. EC 1.14.-.-, 1.14.13.232
58. 4-hydroxy-6-methylpretetramide,NADPH:oxygen oxidoreductase (12a-hydroxylating) (rxn14292): NADPH + O2 + H+ + 4-Hydroxy-6-methylpretetramide => H2O + NADP + 4-Dedimethylamino-4-oxo-anhydrotetracycline. EC 1.14.-.-, 1.14.13.233
59. 4-keto-anhydrotetracycline:FADH2 oxidoreductase (7-halogenating) (rxn03756): H2O2 + 2 Cl- + 2 4-Dedimethylamino-4-oxo-anhydrotetracycline => 2 H2O + 2 4-Dedimethylamine-4-oxo-anhydro-7-Cl-tetracycline. EC 1.14.14.-
60. S-adenosyl-L-methionine:4-amino-anhydrotetracycline N-methyltransferase (rxn16053): 2 S-Adenosyl-L-methionine + 4-Dedimethyl-6-dehydro-anhydrotetracycline <=> 2 S-Adenosyl-homocysteine + 2 H+ + Anhydrotetracycline. EC 2.1.1.-
61. anhydrotetracycline,NADPH:oxygen oxidoreductase (6-hydroxylating) (rxn02851): NADPH + O2 + H+ + Anhydrotetracycline => H2O + NADP + 12-Dehydrotetracycline. EC 1.14.13.38
62. R05459 (rxn03758): NADPH + H+ + 12-Dehydrotetracycline <=> NADP + Tetracycline
63. R09197 (rxn16059): 4-Dedimethyl-6-dehydro-anhydrotetracycline => 4-Dedimethylamino-4-oxo-anhydrotetracycline
64. 4-keto-anhydrotetracycline:FADH2 oxidoreductase (7-halogenating) (rxn39500): O2 + H+ + Cl- + FADH2 + 4-Dedimethylamino-4-oxo-anhydrotetracycline => 2 H2O + FAD + 4-Dedimethylamine-4-oxo-anhydro-7-Cl-tetracycline
65. R09199 (rxn16061): 4-Aminoanhydrochlortetracycline => 4-Dedimethylamine-4-oxo-anhydro-7-Cl-tetracycline
66. S-adenosyl-L-methionine:4-aminoanhydrochlortetracycline N-methyltransferase (rxn16062): 2 S-Adenosyl-L-methionine + 4-Aminoanhydrochlortetracycline <=> 2 S-Adenosyl-homocysteine + 2 H+ + Anhydrochlortetracycline. EC 2.1.1.-
67. anhydrochlortetracycline,NADPH:oxygen oxidoreductase (6-hydroxylating) (rxn16055): NADPH + O2 + H+ + Anhydrochlortetracycline => H2O + NADP + 5a,11a-Dehydrochlortetracycline. EC 1.14.13.38
68. R09194 (rxn16056): NADPH + 5a,11a-Dehydrochlortetracycline <=> NADP + Chlortetracycline
69. R09305 (rxn16154): 7,9,12-Octaketide intermediate 3 <=> H2O + Octaketide bicyclic intermediate. EC 4.-.-.-
70. R09306 (rxn16155): NADPH + H+ + Octaketide bicyclic intermediate <=> NADP + (S)-Chiral alcohol. EC 1.1.1.-
71. R09307 (rxn16156): (S)-Hemiketal => (S)-Chiral alcohol
72. R09308 (rxn16157): (S)-Hemiketal => H2O + (S)-DNPA. EC 4.2.1.-
73. R06695 (rxn04527): 2 H+ + (S)-DNPA => 5-Deoxodihydrokalafungin
74. R06696 (rxn04528): 5-Deoxodihydrokalafungin <=> Dihydrokalafungin
75. R09325 (rxn16166): 7,9,12-Decaketide intermediate 3 <=> 12-Deoxynogalonic acid
76. 12-deoxynogalonic acid:oxygen 12-oxidoreductase (rxn16168): O2 + H+ + 12-Deoxynogalonic acid => H2O + Nogalonic acid. EC 1.13.12.22
77. S-adenosyl-L-methionine:nogalonic-acid O-methyltransferase (rxn07140): S-Adenosyl-L-methionine + Nogalonic acid <=> S-Adenosyl-homocysteine + NAME. EC 2.1.1.-
78. R06676 (rxn07141): NAME <=> Auraviketone. EC 5.5.1.23
79. auramycinone:NADP+ 7-oxidoreductase (rxn39747): NADPH + H+ + Auraviketone <=> NADP + Auramycinone. dG'0 -2.2 +/- 0.4 kcal/mol (eQuilibrator)
80. auramycinone:NADP+ 7-oxidoreductase (rxn04510): Auramycinone => 2 H+ + Auraviketone. EC 1.1.1.-; dG'0 -11.3 +/- 0.6 kcal/mol (eQuilibrator)
81. R09326 (rxn16167): 7,9,12-Decaketide intermediate 6 <=> 12-Deoxyaklanonic acid
82. R06679 (rxn04511): 12-Deoxyaklanonic acid => Aklanonic acid
83. S-adenosyl-L-methionine:aklanonic-acid O-methyltransferase (rxn04512): S-Adenosyl-L-methionine + Aklanonic acid <=> S-Adenosyl-homocysteine + Aklanonic acid methyl ester. EC 2.1.1.-, 2.1.1.288
84. R06681 (rxn04513): Aklanonic acid methyl ester <=> Aklaviketone
85. aklavinone:NADP+ 7-oxidoreductase (rxn39749): NADPH + H+ + Aklaviketone <=> NADP + Aklavinone. EC 1.1.1.362; dG'0 -2.2 +/- 0.4 kcal/mol (eQuilibrator)
86. aklavinone:NADP+ 7-oxidoreductase (rxn04514): Aklavinone => 2 H+ + Aklaviketone. EC 1.1.1.-; dG'0 -11.3 +/- 0.6 kcal/mol (eQuilibrator)
87. R09333 (rxn16174): Aclacinomycin N => Aclacinomycin S
88. aclacinomycin N:oxygen oxidoreductase (rxn16175): O2 + Aclacinomycin N => H2O2 + Aclacinomycin A. EC 1.1.3.-, 1.1.3.45
89. aclacinomycin A:oxygen oxidoreductase (rxn16176): O2 + Aclacinomycin A => H2O2 + Aclacinomycin Y. EC 1.3.3.-, 1.3.3.14
90. R09336 (rxn16177): epsilon-Rhodomycin T => epsilon-Rhodomycinone
91. epsilon-rhodomycin-T acylhydrolase (rxn16178): H2O + epsilon-Rhodomycin T <=> H+ + Methanol + 15-Demethoxy-epsilon-rhodomycin
92. R09338 (rxn16179): O2 + 2 GSH + H+ + 15-Demethoxy-epsilon-rhodomycin => H2O + CO2 + Oxidized glutathione + beta-Rhodomycin
93. R09340 (rxn16181): 7,9,12-Decaketide intermediate 3 <=> UWM6
94. R09341 (rxn16182): UWM6 <=> 4 H+ + Rabelomycin
95. R09346 (rxn16187): 11-Deoxylandomycinone => Rabelomycin
96. R09347 (rxn16188): 11-Deoxylandomycinone => Landomycin H
97. R09357 (rxn16198): Landomycin H => 8-D-Olivosyl-landomycin
98. R09348 (rxn16189): 8-D-Olivosyl-landomycin => Landomycin D
99. R09349 (rxn16190): Landomycin D => Landomycin E
100. R09350 (rxn16191): 7,12-Decaketide intermediate 1 <=> Decaketide tricyclic intermediate
101. R09354 (rxn16195): Plicamycin => 2 H+ + Mithramycin DK. dG'0 -7.1 +/- 0.5 kcal/mol (eQuilibrator)
102. R09355 (rxn16196): 9,14-Decaketide intermediate 1 <=> H+ + Tetracenomycin F2 + ACP
103. R06699 (rxn04531): Tetracenomycin F2 => H2O + Tetracenomycin F1
104. R06706 (rxn04538): Tetracenomycin F1 <=> Tetracenomycin F1 methylester
105. R06655 (rxn04490): 19-Hydroxy-8-O-methyltetrangulol => PD116740
106. aklavinone,NADPH:oxygen oxidoreductase (rxn04515): Aklavinone => epsilon-Rhodomycinone. EC 1.14.13.-
107. R06691 (rxn04523): 13-Deoxycarminomycin => 13-Dihydrocarminomycin
108. R06692 (rxn04524): 13-Dihydrocarminomycin => 2 H+ + Carminomycin. dG'0 -7.1 +/- 0.5 kcal/mol (eQuilibrator)
109. S-adenosyl-L-methionine:carminomycin O-methyltransferase (rxn04525): Carminomycin <=> Daunomycin. EC 2.1.1.-
110. daunorubicin,NADPH:oxygen oxidoreductase (hydroxylating) (rxn39755): NADPH + O2 + H+ + Daunomycin => H2O + NADP + Adriamycin
111. R06694 (rxn04526): (13S)-13-Dihydrodaunorubicin => 2 H+ + Daunomycin. dG'0 -7.1 +/- 0.5 kcal/mol (eQuilibrator)
112. R06713 (rxn04545): Tetracenomycin B3 <=> Tetracenomycin B2
113. R06714 (rxn04546): Tetracenomycin A2 => Tetracenomycin X
114. R06678 (rxn07142): 2 H+ + NAME <=> Dihydro-NAME. dG'0 7.2 +/- 0.5 kcal/mol (eQuilibrator)
115. R06688 (rxn15636): NADPH + O2 + H+ + Feudomycin A => H2O + NADP + (13S)-13-Dihydrodaunorubicin
116. R09190 (rxn16052): 2 NADPH + 2 O2 + 2 H+ + 6-Methylpretetramide => 2 H2O + 2 NADP + 4-Dedimethylamino-4-oxo-anhydrotetracycline. EC 1.14.-.-
117. R09192 (rxn16054): NADPH + H+ + 5a,11a-Dehydrooxytetracycline <=> NADP + Oxytetracycline
118. R09198 (rxn16060): 12-Dehydrotetracycline => 5a,11a-Dehydrooxytetracycline
119. R09309 (rxn16158): NADPH + H+ + Octaketide bicyclic intermediate <=> NADP + (R)-Chiral alcohol. EC 1.1.1.-
120. R09310 (rxn16159): (R)-Chiral alcohol <=> (R)-Hemiketal
121. R09311 (rxn16160): (R)-Hemiketal <=> H2O + (R)-DNPA
122. R09314 (rxn16163): O2 + FMNH2 + 5-Deoxodihydrokalafungin => H2O + FMN + 2 H+ + Dihydrokalafungin. EC 1.14.14.-
123. R09328 (rxn16169): NAME <=> Nogalaviketone. EC 5.5.1.26
124. nogalavinone:NADP+ 7-oxidoreductase (rxn16170): NADPH + H+ + Nogalaviketone <=> NADP + Nogalavinone. EC 1.1.1.-; dG'0 -2.2 +/- 0.4 kcal/mol (eQuilibrator)
125. R09330 (rxn16171): Nogalavinone => 1-OH-Nogalamycinone
126. R09342 (rxn16183): UWM6 <=> H2O + 2,3-Dehydro-UWM6
127. R09343 (rxn16184): 2,3-Dehydro-UWM6 => 4 H+ + Dehydrorabelomycin
128. R09344 (rxn16185): L-Isoleucine + 2,3-Dehydro-UWM6 => H2O + CO2 + Jadomycin A
129. unnamed reaction (rxn39746): Jadomycin A => Jadomycin B
130. dTDP-D-olivose:UWM6 9-C-beta-D-olivosyltransferase (rxn16186): dTDP-D-olivose + UWM6 => H+ + dTDP + C1'-C9-Glycosylated UWM6. EC 2.4.1.-
131. unnamed reaction (rxn39748): O2 + H+ + 12-Deoxyaklanonic acid => H2O + Aklanonic acid
132. aklavinone,NADPH:oxygen oxidoreductase (12-hydroxylating) (rxn39750): NADPH + O2 + H+ + Aklavinone => H2O + NADP + epsilon-Rhodomycinone. EC 1.14.13.180
133. unnamed reaction (rxn39751): H+ + Methanol + D 788-1 => H2O + Rhodomycin D
134. S-adenosyl-L-methionine:13-deoxycarminomycin O-methyltransferase (rxn39752): S-Adenosyl-L-methionine + 13-Deoxycarminomycin <=> S-Adenosyl-homocysteine + H+ + Feudomycin A
135. 13-deoxydaunorubicin,NADPH:oxygen oxidoreductase (13-hydroxylating) (rxn39753): NADPH + O2 + H+ + Feudomycin A => H2O + NADP + 13-Dihydrodaunorubicin. EC 1.14.13.181
136. 13-dihydrodaunorubicin,NADPH:oxygen oxidoreductase (13-hydroxylating) (rxn39754): NADPH + O2 + H+ + 13-Dihydrodaunorubicin => 2 H2O + NADP + Daunomycin. EC 1.14.13.181
137. 13-deoxycarminomycin,NADPH:oxygen oxidoreductase (13-hydroxylating) (rxn39756): NADPH + O2 + H+ + 13-Deoxycarminomycin => H2O + NADP + 13-Dihydrocarminomycin
138. 13-dihydrocarminomycin,NADPH:oxygen oxidoreductase (rxn39757): NADPH + O2 + H+ + 13-Dihydrocarminomycin => 2 H2O + NADP + Carminomycin
139. S-adenosyl-L-methionine:carminomycin 4-O-methyltransferase (rxn39758): S-Adenosyl-L-methionine + Carminomycin <=> S-Adenosyl-homocysteine + H+ + Daunomycin. EC 2.1.1.292
140. unnamed reaction (rxn39759): O2 + 5-Deoxodihydrokalafungin => H2O + Dihydrokalafungin
141. tetracenomycin-F1:oxygen C5-monooxygenase (rxn39761): O2 + H+ + Tetracenomycin F1 => H2O + Tetracenomycin D3. EC 1.13.12.21
142. S-adenosyl-L-methionine:tetracenomycin-E O-methyltransferase (rxn39762): S-Adenosyl-L-methionine + Tetracenomycin E <=> S-Adenosyl-homocysteine + Tetracenomycin A2
143. unnamed reaction (rxn39763): 2 NADPH + 2 O2 + 2 H+ + Tetracenomycin A2 => H2O + 2 NADP + Tetracenomycin C